3-hydroxybenzoate + NADPH + ATP + H(+) = 3-hydroxybenzaldehyde + AMP + diphosphate + NADP(+)
Rhea reaction RHEA:68884

Left side:
- 3-hydroxybenzoate: CHEBI:16193; formula C7H5O3, charge -1; SMILES O=C([O-])c1cccc(O)c1
- NADPH [NADPH(4−)]: CHEBI:57783; formula C21H26N7O17P3, charge -4; SMILES NC(=O)C1=CN([C@@H]2O[C@H](COP(=O)([O-])OP(=O)([O-])OC[C@H]3O[C@@H](n4cnc5c(N)ncnc54)[C@H](OP(=O)([O-])[O-])[C@@H]3O)[C@@H](O)[C@H]2O)C=CC1
- ATP [ATP(4−)]: CHEBI:30616; formula C10H12N5O13P3, charge -4; SMILES Nc1ncnc2c1ncn2[C@@H]1O[C@H](COP(=O)([O-])OP(=O)([O-])OP(=O)([O-])[O-])[C@@H](O)[C@H]1O
- H(+) [hydron]: CHEBI:15378; formula H, charge 1; SMILES [H+]
Right side:
- 3-hydroxybenzaldehyde: CHEBI:16207; formula C7H6O2, charge 0; SMILES O=Cc1cccc(O)c1
- AMP [adenosine 5'-monophosphate(2−)]: CHEBI:456215; formula C10H12N5O7P, charge -2; SMILES Nc1ncnc2c1ncn2[C@@H]1O[C@H](COP(=O)([O-])[O-])[C@@H](O)[C@H]1O
- diphosphate [diphosphate(3−)]: CHEBI:33019; formula HO7P2, charge -3; SMILES O=P([O-])([O-])OP(=O)([O-])O
- NADP(+) [NADP(3−)]: CHEBI:58349; formula C21H25N7O17P3, charge -3; SMILES NC(=O)c1ccc[n+]([C@@H]2O[C@H](COP(=O)([O-])OP(=O)([O-])OC[C@H]3O[C@@H](n4cnc5c(N)ncnc54)[C@H](OP(=O)([O-])[O-])[C@@H]3O)[C@@H](O)[C@H]2O)c1
Reaction SMILES (left to right): O=C([O-])C1=CC(O)=CC=C1.NC1=NC=NC2=C1N=CN2[C@@H]1O[C@H](COP(=O)([O-])OP(=O)([O-])OP(=O)([O-])[O-])[C@@H](O)[C@H]1O.NC(=O)C1=CN([C@@H]2O[C@H](COP(=O)([O-])OP(=O)([O-])OC[C@H]3O[C@@H](N4C=NC5=C4N=CN=C5N)[C@H](OP(=O)([O-])[O-])[C@@H]3O)[C@@H](O)[C@H]2O)C=CC1.[H+]>>[H]C(=O)C1=CC(O)=CC=C1.NC1=NC=NC2=C1N=CN2[C@@H]1O[C@H](COP(=O)([O-])[O-])[C@@H](O)[C@H]1O.O=P([O-])([O-])OP(=O)([O-])O.NC(=O)C1=CC=C[N+]([C@@H]2O[C@H](COP(=O)([O-])OP(=O)([O-])OC[C@H]3O[C@@H](N4C=NC5=C4N=CN=C5N)[C@H](OP(=O)([O-])[O-])[C@@H]3O)[C@@H](O)[C@H]2O)=C1
Status: approved, chemically balanced.
Gene Ontology function: GO:0047683 aryl-aldehyde dehydrogenase (NADP+) activity
Specific form of: an aromatic aldehyde + AMP + diphosphate + NADP(+) = an aromatic carboxylate + NADPH + ATP + H(+) (RHEA:19229)

Enzymes curated in Swiss-Prot (1 proteins, 1 organisms):
- Neurospora crassa (strain ATCC 24698 / 74-OR23-1A / CBS 708.71 / DSM 1257 / FGSC 987): NCU05000, Carboxylic acid reductase (Q7RW48; physiological direction left-to-right; experimental; PMID:27917101)

Literature: PMID:27917101
